KCNC4 (Homo sapiens): relations recorded in Comparative Toxicogenomics Database
This database curates links between chemicals and genes. Its gene-to-gene pairs are inferred by rule, often only because both genes are linked to the same chemical, so the cited papers may not show a direct effect.

KCNC4 has its expression controlled by DDIT4-AS1 [PMID 33656867].
KCNC4 is affected by 17beta-estradiol [PMID 20823114]; CGP 52608 [PMID 28238834]; Lactic Acid [PMID 30851411]; N(alpha)-methyl-L-tryptophan [PMID 31054353]; Resveratrol [PMID 23557933]; atrazine [PMID 22378314]; benzo[a]pyrene [PMID 27901495]; bisphenol A [PMID 31601247]; bucladesine [PMID 20823114]; calcitriol [PMID 26485663]; cisplatin [PMID 27392435, 27594783]; clothianidin [PMID 31626844]; dioxygen [PMID 26516004]; entinostat [PMID 27188386]; fulvestrant [PMID 31601247]; lead(0) [PMID 28903495]; medroxyprogesterone acetate [PMID 20823114]; ozone [PMID 35430440]; sodium arsenite [PMID 25879800, 29361514, 34032870]; sunitinib [PMID 31533062]; valproic acid [PMID 23179753, 28001369].
KCNC4 is in a complex with RORA.